MNXR120245: beta-ketoacyl-[acyl-carrier-protein] synthase II

Reaction: CO2 + a (9Z)-3-oxo-octadec-9-enoyl-[acp] + a soluble [acyl-carrier protein] = a (7Z)-hexadec-7-enoyl-[acp] + H(+) + a malonyl-[acp]
Mass and charge balanced.
Compounds:
- CO2 (MNXM13; chebi:16526), CO2, charge 0, SMILES O=C=O
- a (9Z)-3-oxo-octadec-9-enoyl-[acp] (MNXM147910; metacycM:9Z-3-oxo-octadec-9-enoyl-ACPs), C32H55N3O10PS*2, charge -1, SMILES [*]N[C@@H](COP(=O)([O-])OCC(C)(C)[C@@H](O)C(=O)NCCC(=O)NCCSC(=O)CC(=O)CCCCC/C=C\CCCCCCCC)C([*])=O
- a soluble [acyl-carrier protein] (MNXM740695; metacycM:ACP), C14H25N3O8PS*2, charge -1, SMILES [*]N[C@@H](COP(=O)([O-])OCC(C)(C)[C@@H](O)C(=O)NCCC(=O)NCCS)C([*])=O
- a (7Z)-hexadec-7-enoyl-[acp] (MNXM147909; metacycM:7Z-hexadec-7-enoyl-ACPs), C30H53N3O9PS*2, charge -1, SMILES [*]N[C@@H](COP(=O)([O-])OCC(C)(C)[C@@H](O)C(=O)NCCC(=O)NCCSC(=O)CCCCC/C=C\CCCCCCCC)C([*])=O
- H(+) (MNXM1; mnx:PROTON), H, charge 1, SMILES [H+]
- a malonyl-[acp] (MNXM731939; metacycM:MALONYL-ACP), C17H26N3O11PS*2, charge -2, SMILES [*]N[C@@H](COP(=O)([O-])OCC(C)(C)[C@@H](O)C(=O)NCCC(=O)NCCSC(=O)CC(=O)[O-])C([*])=O
EC numbers: 2.3.1.179 (beta-ketoacyl-[acyl-carrier-protein] synthase II); 2.3.1.41 (beta-ketoacyl-[acyl-carrier-protein] synthase I)

The same reaction in each source database:
- MetaCyc RXN-16625: a (7Z)-hexadec-7-enoyl-[acp] + a malonyl-[acp] + H+ => a (9Z)-3-oxo-octadec-9-enoyl-[acp] + a soluble [acyl-carrier protein] + CO2
